A biochemical reaction

Equation
Indole-3-ethanol + NAD+ <=> Indole-3-acetaldehyde + NADH + H+

Compounds
  NAD+ (C00003, C21H28N7O14P2)
  NADH (C00004, C21H29N7O14P2)
  H+ (C00080, H)
  Indole-3-acetaldehyde (C00637, C10H9NO)
  Indole-3-ethanol (C00955, C10H11NO)

Substrate-product pairs
  NAD+ / NADH (RC00001)
  Indole-3-acetaldehyde / Indole-3-ethanol (RC00087)

Pathways
  Tryptophan metabolism (map00380)

This reaction is indole-3-ethanol:NAD+ oxidoreductase.
KEGG reaction R02679

Enzymes
  indole-3-acetaldehyde reductase (NADH) (EC 1.1.1.190)

Cross-references
  RHEA: 14876
